Pathway figure: Class I phosphoinositide-3-kinase (PI3K) signaling pathway
Paper: Therapeutic targeting of the phosphatidylinositol 3-kinase signaling pathway: novel targeted therapies and advances in the treatment of colorectal cancer. Ming Yu, et al. Therap Adv Gastroenterol. 2012 Sep;5(5):319-337. PMC3437536, Figure 1
Automatic matches of the figure's words to Homo sapiens gene names (unchecked): PTEN, RAC1, FOXO1, BAD, PDK1

Caption: The class I phosphoinositide-3-kinase (PI3K) signaling pathway. Class IA PI3Ks consist of p110α/p85, p110β/p85, and p110δ/p85. Upon growth factor or insulin stimulation, receptor tyrosine kinases activate class IA PI3Ks by direct interaction with the p85 subunit or indirectly through adaptor proteins associated with the receptors (e.g. insulin receptor substrate 1, IRS1). The activated PI3K converts phosphatidylinositol-4,5-bisphosphate (PIP2) to phosphatidylinositol-3,4,5-trisphosphate (PIP3), an important secondary messenger, at the membrane. Phosphatase and tensin homolog deleted (PTEN) functions as a lipid phosphatase to antagonize this conversion. When PTEN is lost or mutated, as is the case in many types of cancers, PIP3 accumulates and recruits proteins containing pleckstrin homology (PH) domains to the cell membrane, including serine threonine protein kinase AKTs and phosphoinositide-dependent kinase 1 (PDK1). Once positioned at cell membrane, AKTs are activated by PDK1 at T308 and mTORC2 at S473. Activation of AKT promotes a broad spectrum of downstream events, including protein synthesis, proliferation, and glucose metabolism through phosphorylation of myriad cellular substrates, including mTORC1, GSK3β, FOXO1, and BAD. There are also non-AKT-dependent effectors of PI3K signaling, such as RAC1, SGK and PKC. In another scenario, G-protein-coupled receptors (GPCRs), which are activated by chemokines or lysophosphatidic acid, activate class IB PI3K (p110γ/P101) through the Gβγ subunit of trimeric G proteins. BAD, BCL2-associated aganist of cell death; FOXO1, forkhead box O1 (also known as FKHR); GSK3, glycogen synthase kinase 3; mTOR, mammalian target of rapamycin; PKC, protein kinase C; RAC1, RAS-related C3 botulinum toxin substrate 1; SGK, serum and glucocorticoid-regulated kinase; S6K, ribosomal protein S6 kinase; 4E-BP1, eukaryotic translation initiation factor 4E binding protein 1.
